Reaction: D-xylulose-5-phosphate:thiamin diphosphate glycolaldehydetransferase
KEGG reaction R06861
Also called: alpha,beta-dihydroxyethyl-TPP:D-glyceraldehyde-3-phosphate glycolaldehydetransferase

[Equation]
D-Xylulose 5-phosphate + Thiamin diphosphate <=> alpha,beta-Dihydroxyethyl-TPP + D-Glyceraldehyde 3-phosphate

[Compounds]
* Thiamin diphosphate (C00068, C12H19N4O7P2S)
* D-Glyceraldehyde 3-phosphate (C00118, C3H7O6P)
* D-Xylulose 5-phosphate (C00231, C5H11O8P)
* alpha,beta-Dihydroxyethyl-TPP (C13378, C14H23N4O9P2S)

[Substrate-product pairs]
* Thiamin diphosphate / alpha,beta-Dihydroxyethyl-TPP (RC00027)
* D-Glyceraldehyde 3-phosphate / D-Xylulose 5-phosphate (RC00032)

[Enzymes]
* transketolase (EC 2.2.1.1)
* formaldehyde transketolase (EC 2.2.1.3)

[Comment]
* TPP-dependent enzyme (see R01440), subsequently R06862
* TPP-dependent enzyme (see R01641), following after R06863
